BioModels MODEL1806140001: Zarnitsina1996 - Reactions of the Intrinsic Pathway of Blood Coagulation

Publication: PMID 8948047
Annotated as: GO:0007596

Model listing the reactions of the intrinsic pathway as listed in Zarnitsina1996. Publication model is a spatio-termporal mathematical model of blood coagulation.
Model used as the example of the numerical intrinsic pathway in Braescu et al. (2011).
L. Braescu, M. Leretter, T. George, New direct inhibitors and their computed effect on the dynamics of thrombin formation in blood coagulation, in: T. F. George (Ed.), Computational Studies of New Materials II, World Scientific, 2011, 173–190. doi:10.3389/fphys.2012.00266.

Compartments: compartment (size 1)

Species
- IX: initial 0
- IXa: initial 0
- XIa: initial 0
- AT: initial 0
- IXa:AT: symbol IXa_AT; initial 0
- IIa: initial 0
- VIII: initial 0
- VIIIa: initial 0
- VIIIi: initial 0
- APC: initial 0
- V: initial 0
- Va: initial 0
- Vi: initial 0
- VIIIa:IXa: symbol VIIIa_IXa; initial 0
- Va:Xa: symbol Va_Xa; initial 0
- Xa: initial 0
- X: initial 0
- IXa-VIIIa: symbol IXa_VIIIa; initial 0
- Xa:AT: symbol Xa_AT; initial 0
- II: initial 0
- IIa:AT: symbol IIa_AT; initial 0
- PC: initial 0
- APC:L1:AT: symbol APC_L1_AT; initial 0
- L1:AT: symbol L1_AT; initial 0; KEGG K03984
- Fibrin: initial 0
- Fibrinogen: initial 0
- XI: initial 0
- XIi: initial 0

Reactions
1. R01a : Activation of IX by XIa: IX => IXa
   modifier: XIa (raises the rate)
   rate = compartment * Function_for_modifiers(R01a_k9, XIa, IX)
2. R01b : Inactivation of IXA by AT: IXa + AT => IXa:AT
   rate = compartment * R01b_h9 * IXa * AT
3. R02a : Activation of VIII by IIa: VIII => VIIIa
   modifier: IIa (raises the rate)
   rate = compartment * Function_for_modifiers(R02a_k8, IIa, VIII)
4. R02b : Inactivation of VIIIa: VIIIa => VIIIi
   rate = compartment * R02b_h8 * VIIIa
5. R02c : Inactivation of VIIIa by APC: VIIIa => VIIIi
   modifier: APC (raises the rate)
   rate = compartment * Function_for_modifiers(R02c_ka, APC, VIIIa)
6. R03a : Activation of V by IIa: V => Va
   modifier: IIa (raises the rate)
   rate = compartment * Function_for_modifiers(R03a_k5, IIa, V)
7. R03b : Inactivation of Va: Va => Vi
   rate = compartment * R03b_h5 * Va
8. R03c : Inactivation of Va by APC: Va => Vi
   modifier: APC (raises the rate)
   rate = compartment * Function_for_modifiers(R03c_ka, APC, Va)
9. R04a : Formation of VIIIa:IXa: VIIIa + IXa <=> VIIIa:IXa
   rate = compartment * (R04a_k8_9 * VIIIa * IXa - R04a_h8_9 * VIIIa_IXa)
10. R04b : Dissociation of VIIIa-IXa by APC: VIIIa:IXa => VIIIi + IXa
   modifier: APC (raises the rate)
   rate = compartment * Function_for_modifiers(R04b_ka, APC, VIIIa_IXa)
11. R05a : Formation of Va:Xa: Va + Xa <=> Va:Xa
   rate = compartment * (R05a_k5_10 * Va * Xa - R05a_h5_10 * Va_Xa)
12. R05b : Dissociation of Va:Xa by APC: Va:Xa => Vi + Xa
   modifier: APC (raises the rate)
   rate = compartment * Function_for_modifiers(R05b_ka, APC, Va_Xa)
13. R06a : Activation of X by IXa: X => Xa
   modifier: IXa (raises the rate)
   rate = compartment * Function_for_modifiers(R06a_k10, IXa, X)
14. R06b : Activation of X by IXa-VIIIa: X => Xa
   modifier: IXa-VIIIa (raises the rate)
   rate = compartment * Function_for_modifiers(R06b_k10_bar, IXa_VIIIa, X)
15. R06c : Inactivation of Xa by AT: Xa + AT => Xa:AT
   rate = compartment * R06c_h10 * Xa * AT
16. R07a : Activation of II by Xa: II => IIa
   modifier: Xa (raises the rate)
   rate = compartment * Function_for_MM(R07a_k2cat_max, Xa, II, R07a_k2m)
17. R07b : Activation of II by Xa:Va: II => IIa
   modifier: Va:Xa (raises the rate)
   rate = compartment * Function_for_MM(R07b_k2cat_max_bar, Va_Xa, II, R07b_k2m_bar)
18. R07c : Inactivation of IIa by AT: IIa + AT => IIa:AT
   rate = compartment * R07c_h2 * IIa * AT
19. R08a : Activation of PC by IIa: PC => APC
   modifier: IIa (raises the rate)
   rate = compartment * Function_for_modifiers(R08a_kapc, IIa, PC)
20. R08b : Inactivation of APC by antitrypsin: APC + L1:AT => APC:L1:AT
   rate = compartment * R08b_hapc * APC * L1_AT
21. R09 : Activation of fibrinogen by IIa: Fibrinogen => Fibrin
   modifier: IIa (raises the rate)
   rate = compartment * Function_for_modifiers(R09_k1, IIa, Fibrinogen)
22. R10a : Activation of XI by IIa: XI => XIa
   modifier: IIa (raises the rate)
   rate = compartment * Function_for_modifiers(R10a_k11, IIa, XI)
23. R10b : Inactivation of XIa: XIa => XIi
   rate = compartment * R10b_h11 * XIa

Rules and equations
- R05a_h5_10 = R05a_kd * R05a_k5_10
- R04a_h8_9 = R04a_kd * R04a_k8_9

Functions
- Function_for_MM(Vmax, mod, sub, Km) = Vmax * mod * sub / (Km + sub)
- Function_for_modifiers(kcat, mod, sub) = kcat * mod * sub

Parameters
R01a_k9 = 20; R01b_h9 = 0.2; R02a_k8 = 1e-05; R02b_h8 = 0.31; R02c_ka = 1.2; R03a_k5 = 0.17; R03b_h5 = 0.31; R03c_ka = 1.2; R04a_kd = 1; R04a_k8_9 (R04a_k8,9) = 50; R04b_ka = 1.2; R05a_kd = 1
R05a_k5_10 (R05a_k5,10) = 150; R05b_ka = 1.2; R06a_k10 = 0.003; R06b_k10_bar = 500; R06c_h10 = 1; R07a_k2cat_max (R07a_k2cat.max) = 2.3; R07a_k2m = 58; R07b_k2cat_max_bar (R07b_k2cat.max_bar) = 2000; R07b_k2m_bar = 210; R07c_h2 = 1.3; R08a_kapc = 0.0014; R08b_hapc = 0.1
R09_k1 = 2.82; R10a_k11 = 0.0078; R10b_h11 = 0.2